MNXR125647: UDP-galactose:undecaprenyl-phosphate galactose phosphotransferase

Reaction: UDP-alpha-D-galactose + all-trans-undecaprenyl phosphate = UMP + alpha-D-galactosyl-di-trans,octa-cis-undecaprenyl diphosphate
Mass and charge balanced.
Compounds:
- UDP-alpha-D-galactose (MNXM1104754; chebi:66914), C15H22N2O17P2, charge -2, SMILES O=C1C=CN([C@@H]2O[C@H](COP(=O)([O-])OP(=O)([O-])O[C@H]3O[C@H](CO)[C@H](O)[C@H](O)[C@H]3O)[C@@H](O)[C@H]2O)C(=O)N1
- all-trans-undecaprenyl phosphate (MNXM1371451; chebi:57654), C55H89O4P, charge -2, SMILES CC(C)=CCC/C(C)=C/CC/C(C)=C/CC/C(C)=C/CC/C(C)=C/CC/C(C)=C/CC/C(C)=C/CC/C(C)=C/CC/C(C)=C/CC/C(C)=C/CC/C(C)=C/COP(=O)([O-])[O-]
- UMP (MNXM1104823; chebi:57865), C9H11N2O9P, charge -2, SMILES O=C1C=CN([C@@H]2O[C@H](COP(=O)([O-])[O-])[C@@H](O)[C@H]2O)C(=O)N1
- alpha-D-galactosyl-di-trans,octa-cis-undecaprenyl diphosphate (MNXM1371467; chebi:138733), C61H100O12P2, charge -2, SMILES CC(C)=CCC/C(C)=C/CC/C(C)=C/CC/C(C)=C\CC/C(C)=C\CC/C(C)=C\CC/C(C)=C\CC/C(C)=C\CC/C(C)=C\CC/C(C)=C\CC/C(C)=C\COP(=O)([O-])OP(=O)([O-])O[C@H]1O[C@H](CO)[C@H](O)[C@H](O)[C@H]1O
EC numbers: 2.7.8.6 (undecaprenyl-phosphate galactose phosphotransferase)

The same reaction in each source database:
- ModelSEED rxn01119 (UDP-galactose:undecaprenyl-phosphate galactose phosphotransferase; R01535; UDP galactose:undecaprenyl-phosphate galactose phosphotransferase; poly(isoprenol)-phosphate galactose phosphotransferase; poly(isoprenyl)phosphate galactosephosphatetransferase; undecaprenyl phosphate galactosyl-1-phosphate transferase; undecaprenyl-phosphate galactose phosphotransferase): UDP-galactose + Undecaprenylphosphate = UMP + alpha-D-Galactosyl-diphosphoundecaprenol
